EGFR+FZD9+LRP6
Organism: Homo sapiens
Identifier: complex of O00144_O75581_P00533

Regulation collected from pathway and interaction resources:
WNT9A (Protein Wnt-9a) acts on EGFR+FZD9+LRP6 [ICELLNET; PMID 31110287]

Intercellular roles and location: cell surface, intracellular, plasma membrane, receptor, transmembrane